Organism: Bos taurus
Type: enzyme
General function: Involved in nucleic acid binding

Associated metabolites
Zinc

Protein: Gag protein (gene gag, UniProt A8BDN3, BMDBP02435)